sibiromycin aglycon (cpd47887) in ModelSEED biochemistry

formula C16H18N2O4, charge 0, mass 302.329; SMILES C/C=C/C1=CN2C(=O)c3cc(O)c(C)c(O)c3N[C@H](O)[C@@H]2C1; InChIKey RDZJIOJUIIEWMH-NICNITNPSA-N

MetaCyc CPD-25719

Consumed in:
- dTDP-sibirosamine + sibiromycin aglycon => H+ + dTDP + sibiromycin (rxn58803)
- FADH2 + sibiromycin aglycon => FAD + (5E,7S,8R)-8,11,13-trihydroxy-12-methyl-5-propylidene-3,9-diazatricyclo[8.4.0.03,7]tetradeca-1(14),10,12-trien-2-one (rxn60158)